MBL2,MASP1,MASP2 complex

Organism: Homo sapiens

Regulation
MBL2,MASP1,MASP2 complex activates (+) Complement C3
[MBL2,MASP1,MASP2 complex:Carbohydrate] activates (+) Complement C3
[MBL2,MASP1,MASP2 complex:Carbohydrate] activates (+) Complement C4
Plasma protease C1 inhibitor inhibits (-) MBL2,MASP1,MASP2 complex
Mannan-binding lectin serine protease 1 activates (+) MBL2,MASP1,MASP2 complex
Mannan-binding lectin serine protease 2 activates (+) MBL2,MASP1,MASP2 complex
Carbohydrate activates (+) MBL2,MASP1,MASP2 complex
MBL2,MASP1,MASP2 complex activates (+) Complement C4
MBL2,MASP1,MASP2 complex activates (+) Complement C2
MBL2,MASP1,MASP2 complex activates (+) Complement C2 with Mg++

Subunits
Mannan-binding lectin serine protease 1 (MASP1, UniProt P48740), EC 3.4.21.-. Functions in the lectin pathway of complement, which performs a key role in innate immunity by recognizing pathogens through patterns of sugar moieties and neutralizing them. The lectin pathway is triggered upon binding of mannan-binding lectin (MBL) and ficolins to sugar moieties which leads to activation of the associated proteases MASP1 and MASP2. Functions as an endopeptidase and may activate MASP2 or C2 or directly activate C3 the key component of complement reaction. Isoform 2 may have an inhibitory effect on the activation of the lectin pathway of complement or may cleave IGFBP5. Also plays a role in development (PubMed:21258343).
Mannan-binding lectin serine protease 2 (MASP2, UniProt O00187), EC 3.4.21.104. Serum protease that plays an important role in the activation of the complement system via mannose-binding lectin. After activation by auto-catalytic cleavage it cleaves C2 and C4, leading to their activation and to the formation of C3 convertase.
Mannose-binding protein C (MBL2, UniProt P11226). Calcium-dependent lectin involved in innate immune defense. Binds mannose, fucose and N-acetylglucosamine on different microorganisms and activates the lectin complement pathway. Binds to late apoptotic cells, as well as to apoptotic blebs and to necrotic cells, but not to early apoptotic cells, facilitating their uptake by macrophages. May bind DNA.